Type: synthetic organic

Targets:
1. glycogen synthase kinase 3 alpha (inhibitor, inhibition; pIC50 8.0; pig; PMID 14761195)
2. glycogen synthase kinase 3 beta (inhibitor, inhibition; pIC50 8.0; pig; PMID 14761195)

Ligand: GSK-3 inhibitor X